# ZNF771 protein (gene ZNF771, UniProt A7E347, BMDBP01705)

Organism: Bos taurus
Type: enzyme
General function: Involved in nucleic acid binding

## Associated metabolites
trans-Aconitic acid; Zinc